MNXR206493: reaction in the MetaNetX namespace

Reaction: R406 [side 1] = R406 [side 2]
Mass and charge balanced. Transport between compartments.

The same reaction in each source database:
- VMH R406te: R406 [cytosol] => R406 [extracellular]
- VMH R406tepp: R406 [cytosol] => R406 [periplasm]
- VMH R406tex: R406 [extracellular] => R406 [periplasm]
